Reaction: NAD+ + S-(+)-Heptan-2-ol <-> NADH + H+ + Heptan-2-one (SABIO-RK)

Drosophila lebanonensis: alcohol dehydrogenase (EC 1.1.1.1).
  NAD+ + S-(+)-Heptan-2-ol => NADH + H+ + Heptan-2-one; recombinant; pH 9.5, 23.5 °C; Km(S-(+)-Heptan-2-ol) 0.0065 M, concentration(S-(+)-Heptan-2-ol) 5e-05 to 0.1 M, concentration(NAD+) 0.0005 M, kcat/Km(S-(+)-Heptan-2-ol) 260 M^-1 s^-1, kcat 1.7 s^-1